GLUL (glutamate-ammonia ligase)
Signalling relations curated in SPIKE. Organism: Homo sapiens.

- Interacts with: HIPK3 (Y2H) [PMID 20936779]; MAP4K4 [PMID 14743216]; SKIL (Y2H) [PMID 15231748]; HLA-B (Y2H) [PMID 17145710, 17353931]; HIPK1 (Y2H) [PMID 20936779]; ATG12 (IP) [PMID 17353931]; GLUL (Y2H) [PMID 16189514]; GLUL (Y2H) [PMID 16189514]; PIAS3 (Y2H) [PMID 20936779]; PIAS2 (Y2H) [PMID 20936779]; IKBKE (IP) [PMID 17353931]; NELFCD (Y2H) [PMID 16169070]; ND5 (Y2H) [PMID 20936779]; PLEKHF2 (IP) [PMID 16189514]; NFKB2 [PMID 14743216]; NFKBIE [PMID 14743216]; NFKBIB [PMID 14743216]; UBE2I (Y2H) [PMID 20936779]; NUDT18 (Y2H) [PMID 16189514, 17145710]; PRKRA (Y2H) [PMID 18624398]; PIAS1 (Y2H) [PMID 20936779]; IKBKB [PMID 14743216]; MPRIP [PMID 14743216]; CASP8AP2 (Y2H) [PMID 20936779]; ARL4D (Y2H) [PMID 16169070]